3alpha-hydroxy-5alpha-androstan-11,17-dione + NADPH + H(+) = 3alpha,17beta-dihydroxy-5alpha-androstan-11-one + NADP(+)
Rhea reaction RHEA:85543

Participants:
- 3alpha-hydroxy-5alpha-androstan-11,17-dione [11-Ketoandrosterone]: CHEBI:34134; formula C19H28O3, charge 0; SMILES C[C@]12CC[C@@H](O)C[C@@H]1CC[C@@H]1[C@@H]2C(=O)C[C@]2(C)C(=O)CC[C@@H]12
- NADPH [NADPH(4−)]: CHEBI:57783; formula C21H26N7O17P3, charge -4; SMILES NC(=O)C1=CN([C@@H]2O[C@H](COP(=O)([O-])OP(=O)([O-])OC[C@H]3O[C@@H](n4cnc5c(N)ncnc54)[C@H](OP(=O)([O-])[O-])[C@@H]3O)[C@@H](O)[C@H]2O)C=CC1
- H(+) [hydron]: CHEBI:15378; formula H, charge 1; SMILES [H+]
- 3alpha,17beta-dihydroxy-5alpha-androstan-11-one [11-keto-5α-androstane-3α,17β-diol]: CHEBI:234449; formula C19H30O3, charge 0; SMILES C[C@]12CC[C@@H](O)C[C@@H]1CC[C@H]1[C@@H]3CC[C@H](O)[C@@]3(C)CC(=O)[C@@H]12
- NADP(+) [NADP(3−)]: CHEBI:58349; formula C21H25N7O17P3, charge -3; SMILES NC(=O)c1ccc[n+]([C@@H]2O[C@H](COP(=O)([O-])OP(=O)([O-])OC[C@H]3O[C@@H](n4cnc5c(N)ncnc54)[C@H](OP(=O)([O-])[O-])[C@@H]3O)[C@@H](O)[C@H]2O)c1
Reaction SMILES (left to right): [H][C@@]12CC[C@@]3([H])[C@]4([H])CCC(=O)[C@@]4(C)CC(=O)[C@]3([H])[C@@]1(C)CC[C@@H](O)C2.NC(=O)C1=CN([C@@H]2O[C@H](COP(=O)([O-])OP(=O)([O-])OC[C@H]3O[C@@H](N4C=NC5=C4N=CN=C5N)[C@H](OP(=O)([O-])[O-])[C@@H]3O)[C@@H](O)[C@H]2O)C=CC1.[H+]>>[H][C@@]12CC[C@@]3([H])[C@]4([H])CC[C@H](O)[C@@]4(C)CC(=O)[C@]3([H])[C@@]1(C)CC[C@@H](O)C2.NC(=O)C1=CC=C[N+]([C@@H]2O[C@H](COP(=O)([O-])OP(=O)([O-])OC[C@H]3O[C@@H](N4C=NC5=C4N=CN=C5N)[C@H](OP(=O)([O-])[O-])[C@@H]3O)[C@@H](O)[C@H]2O)=C1
Status: approved, chemically balanced.
Gene Ontology function: GO:0072582 17-beta-hydroxysteroid dehydrogenase (NADP+) activity
Specific form of: a 17beta-hydroxy steroid + NADP(+) = a 17-oxo steroid + NADPH + H(+) (RHEA:69284)

Enzymes curated in Swiss-Prot (6 proteins, 4 organisms):
- Homo sapiens (Human): AKR1C3, Aldo-keto reductase family 1 member C3 (P42330; physiological direction left-to-right; experimental; PMID:31926269); DHRS11, Dehydrogenase/reductase SDR family member 11 (Q6UWP2; physiological direction left-to-right; experimental; PMID:31926269)
- Bos taurus (Bovine): AKR1C3, Aldo-keto reductase family 1 member C3 (P05980; physiological direction left-to-right; by similarity); DHRS11, Dehydrogenase/reductase SDR family member 11 (Q3ZBV9; physiological direction left-to-right; by similarity)
- Mus musculus (Mouse): Dhrs11, Dehydrogenase/reductase SDR family member 11 (Q3U0B3; physiological direction left-to-right; by similarity)
- Pongo abelii (Sumatran orangutan) (Pongo pygmaeus abelii): AKR1C3, Aldo-keto reductase family 1 member C3 (Q5R7C9; physiological direction left-to-right; by similarity)

Literature: PMID:31926269
